gene_expression (Virtual Cell model, repository spatialnimbios/testcases)

cloned from 'ARClock_withLocalization' owned by user mejohnson81
cloned from 'CSHL 2012 Exercise 7' owned by user osmanjhuedu
cloned from 'CSHL 2012 Exercise 7' owned by user ion
cloned from 'CSH_2010_circadian_clock_ODEonly' owned by user les
cloned from 'CSH_2010_circadian_clock' owned by user boris
Minimal model of circadian clock, Vilar et al., PNAS (2002)

Compartments: cell; EC; PM

Species
- mRNA_R [cell]: initial 0
- A [cell]: initial 0
- R [cell]: initial 0
- PrmA [cell]: initial (KMOLE / cell)
- PrmR [cell]: initial (KMOLE / cell)
- C [cell]: initial 0
- PrmA_bound [cell]: initial 0
- PrmR_bound [cell]: initial 0
- mRNA_A_ [cell]: initial 0

Reactions
1. C_decay: C [cell] <=> R [cell]
   rate = ((Kf * C) - (Kr * R))
   with Kf = common_delta_A s-1, Kr = 0 s-1
   in cell
2. A_decay: A [cell] => (nothing)
   rate = (Kf * A)
   with Kf = common_delta_A s-1, Kr = 0 uM.s-1
   in cell
3. mRNA_A_decay: mRNA_A_ [cell] => (nothing)
   rate = (Kf * mRNA_A_)
   with Kf = 10 s-1, Kr = 0 uM.s-1
   in cell
4. mRNA_R_decay: mRNA_R [cell] => (nothing)
   rate = (Kf * mRNA_R)
   with Kf = 0.5 s-1, Kr = 0 uM.s-1
   in cell
5. AR_binding: A [cell] + R [cell] <=> C [cell]
   rate = (((Kf * A) * R) - (Kr * C))
   with Kf = (2.0 / KMOLE) s-1.uM-1, Kr = 0 s-1
   in cell
6. R_decay: R [cell] => (nothing)
   rate = (Kf * R)
   with Kf = 0.2 s-1, Kr = 0 uM.s-1
   in cell
7. A_trnscr: PrmA [cell] <=> mRNA_A_ [cell] + PrmA [cell]
   rate = ((Kf * PrmA) - ((Kr * mRNA_A_) * PrmA))
   with Kf = alphaA s-1, Kr = 0 s-1.uM-1, alphaA = 50 s-1
   in cell
8. active_A_trnscr: PrmA_bound [cell] <=> mRNA_A_ [cell] + PrmA_bound [cell]
   rate = ((Kf * PrmA_bound) - ((Kr * mRNA_A_) * PrmA_bound))
   with Kf = alphaA_prmbound s-1, Kr = 0 s-1.uM-1, alphaA_prmbound = 500 s-1
   in cell
9. R_trnsc: PrmR [cell] <=> mRNA_R [cell] + PrmR [cell]
   rate = ((Kf * PrmR) - ((Kr * mRNA_R) * PrmR))
   with Kf = alphaR s-1, Kr = 0 s-1.uM-1, alphaR = 0.01 s-1
   in cell
10. active_R_trnsc: PrmR_bound [cell] <=> mRNA_R [cell] + PrmR_bound [cell]
   rate = ((Kf * PrmR_bound) - ((Kr * mRNA_R) * PrmR_bound))
   with Kf = alphaR_prmbound s-1, Kr = 0 s-1.uM-1, alphaR_prmbound = 50 s-1
   in cell
11. PrmA_activation: PrmA [cell] + A [cell] <=> PrmA_bound [cell]
   rate = (((Kf * PrmA) * A) - (Kr * PrmA_bound))
   with Kf = (1.0 / KMOLE) s-1.uM-1, Kr = 50 s-1
   in cell
12. PrmR_activation: PrmR [cell] + A [cell] <=> PrmR_bound [cell]
   rate = (((Kf * PrmR) * A) - (Kr * PrmR_bound))
   with Kf = (1.0 / KMOLE) s-1.uM-1, Kr = 100 s-1
   in cell
13. R_trnsl: mRNA_R [cell] <=> R [cell] + mRNA_R [cell]
   rate = ((Kf * mRNA_R) - ((Kr * R) * mRNA_R))
   with Kf = betaR s-1, Kr = 0 s-1.uM-1, betaR = 5 s-1
   in cell
14. A_trnsl: mRNA_A_ [cell] <=> A [cell] + mRNA_A_ [cell]
   rate = ((Kf * mRNA_A_) - ((Kr * A) * mRNA_A_))
   with Kf = betaA s-1, Kr = 0 s-1.uM-1, betaA = 50 s-1
   in cell

Parameters
common_delta_A = 1 s-1